Category: TUBGCP
Organism: Homo sapiens
Source: UniProt family, family

Members (5):
1. TUBGCP2, TUBGCP3, TUBGCP4, TUBGCP5, TUBGCP6